Pathway: dUMP biosynthesis
Organism: Protochlamydia amoebophila (strain UWE25)

Class: Pyrimidine metabolism

Sub-pathway: dUMP from dCTP (dUTP route)
Step 1 of 2: dCTP deaminase, gene dcd (pc0958), UniProt Q6MCL7, EC 3.5.4.13
  dCTP + H2O + H(+) = dUTP + NH4(+) [RHEA:22680]
  Evidence for the pathway: by sequence model
Step 2 of 2: Deoxyuridine 5'-triphosphate nucleotidohydrolase, gene dut (pc0268), UniProt Q6MEK7, EC 3.6.1.23
  dUTP + H2O = dUMP + diphosphate + H(+) [RHEA:10248]
  Cofactors: Mg(2+)
  Evidence for the pathway: by sequence model
